Pathway figure: Kyoto Encyclopedia of Genes and Genomes pathway of hsa04622: RIG-I-like receptor signaling pathway
Paper: Bioinformatics analysis of differentially expressed gene profiles associated with systemic lupus erythematosus. Chengjiang Wu, et al. Mol Med Rep. 2018 Mar;17(3):3591-3598. PMC5802164, Figure 6
Candidate Homo sapiens genes, from OCR of the figure and alias matching: TRIM25, ISG15, DDX3X, SIKE1, PIN1, ATG5, CYLD, NLRX1, RNF125, ATG12, IKBKE, TBK1, IRF3, TANK, IKBKG, AZI2, TRAF3, IRF7, TBKBP1, MAVS, TRADD, FADD, CHUK, TKFC, NFKBIA, CASP8, DHX58, CASP10, NFKB1, TRAF2, MAP3K7, IFIH1, MAPK14, TRAF6, MAP3K1, MAPK8

Caption: Kyoto Encyclopedia of Genes and Genomes pathway of hsa04622: RIG-I-like receptor signaling pathway. Red indicates upregulated DEGs, green indicates downregulated DEGs and purple indicates genes not identified as DEGs in systemic lupus erythematosus. Ellipses represent hub genes.
